Organism: Homo sapiens
Source: CollecTRI2
Regulator class: other regulator or complex
Content: signed links from curated resources and from text mining of abstracts (ExTRI2); counts in brackets are statements of an increase or a decrease

Activated targets (1):
- SIRT2 (sirtuin 2): GOA

Regulator: PLP1 (proteolipid protein 1)
